DOCK7: innate immunity interactions
Curated in InnateDB. Organism: Homo sapiens.

- TSC1 interacts with DOCK7 (physical association). coimmunoprecipitation, kidney cell line, PMID 15963462; affinity chromatography technology, PMID 15963462